MNXR167320: reaction in the MetaNetX namespace

Reaction: 1-(9Z)-octadecenoyl-2-(9Z,12Z)-octadecadienoyl-sn-glycero-3-phosphoethanolamine + CoA = 1-(9Z-octadecenoyl)-sn-glycero-3-phosphoethanolamine + (9Z,12Z)-octadecadienoyl-CoA
Mass and charge balanced.
Compounds:
- 1-(9Z)-octadecenoyl-2-(9Z,12Z)-octadecadienoyl-sn-glycero-3-phosphoethanolamine (MNXM32553; chebi:74977), C41H76NO8P, charge 0, SMILES CCCCC/C=C\C/C=C\CCCCCCCC(=O)O[C@H](COC(=O)CCCCCCC/C=C\CCCCCCCC)COP(=O)([O-])OCC[NH3+]
- CoA (MNXM727276; chebi:57287), C21H32N7O16P3S, charge -4, SMILES CC(C)(COP(=O)([O-])OP(=O)([O-])OC[C@H]1O[C@@H](N2C=NC3=C2N=CN=C3N)[C@H](O)[C@@H]1OP(=O)([O-])[O-])[C@@H](O)C(=O)NCCC(=O)NCCS
- 1-(9Z-octadecenoyl)-sn-glycero-3-phosphoethanolamine (MNXM32955; chebi:74971), C23H46NO7P, charge 0, SMILES CCCCCCCC/C=C\CCCCCCCC(=O)OC[C@@H](O)COP(=O)([O-])OCC[NH3+]
- (9Z,12Z)-octadecadienoyl-CoA (MNXM735506; chebi:57383), C39H62N7O17P3S, charge -4, SMILES CCCCC/C=C\C/C=C\CCCCCCCC(=O)SCCNC(=O)CCNC(=O)[C@H](O)C(C)(C)COP(=O)([O-])OP(=O)([O-])OC[C@H]1O[C@@H](N2C=NC3=C2N=CN=C3N)[C@H](O)[C@@H]1OP(=O)([O-])[O-]

The same reaction in each source database:
- Rhea 37503: 1-(9Z-octadecenoyl)-sn-glycero-3-phosphoethanolamine + (9Z,12Z)-octadecadienoyl-CoA = 1-(9Z)-octadecenoyl-2-(9Z,12Z)-octadecadienoyl-sn-glycero-3-phosphoethanolamine + CoA
